2',3'-cyclic-nucleotide 3'-phosphodiesterase (gene CNP, UniProt P09543, HMDBP02428, locus 17q21); also called CNP, CNPase

Organism: Homo sapiens
Type: enzyme
EC: 3.1.4.37
Location: Melanosome; Membrane
General function: Involved in 2',3'-cyclic-nucleotide 3'-phosphodiesterase activity
Specific function: May participate in RNA metabolism in the myelinating cell, CNP is the third most abundant protein in central nervous system myelin (By similarity).
Domains: CNPase (PF05881), Zeta_toxin (PF06414)

Reactions:
Nucleoside 2',3'-cyclic phosphate + Water = nucleoside 2'-phosphate (experimental data)

Associated metabolites:
Water; Adenosine 2',3'-cyclic phosphate; Adenosine 2'-phosphate; Guanosine 2',3'-cyclic phosphate; Uridine 2',3'-cyclic phosphate; Uridine 2'-phosphate; Inosine 2',3'-cyclic phosphate; Inosine 2'-phosphate; Cytidine 2',3'-cyclic phosphate; Cytidine 2'-phosphate

Gene Ontology:
Biological process: RNA metabolic process; microtubule cytoskeleton organization; cyclic nucleotide catabolic process; adult locomotory behavior; response to toxin; synaptic transmission; axonogenesis
Cellular component: perinuclear region of cytoplasm; cytoplasm; plasma membrane; extracellular space; melanosome; microtubule
Component: cell part; intracellular; membrane
Function: phosphoric diester hydrolase activity; 2',3'-cyclic-nucleotide 3'-phosphodiesterase activity; cyclic-nucleotide phosphodiesterase activity; binding; nucleoside binding; purine nucleoside binding; adenyl nucleotide binding; adenyl ribonucleotide binding; catalytic activity; hydrolase activity; atp binding; hydrolase activity, acting on ester bonds; phosphoric ester hydrolase activity
Molecular function: RNA binding; 2',3'-cyclic-nucleotide 3'-phosphodiesterase activity
Process: nucleoside phosphate metabolic process; nucleobase, nucleoside and nucleotide metabolic process; nucleotide metabolic process; nucleobase, nucleoside, nucleotide and nucleic acid metabolic process; cellular nitrogen compound metabolic process; nitrogen compound metabolic process; metabolic process; cyclic nucleotide catabolic process; nucleoside monophosphate catabolic process; cell killing; nucleoside monophosphate metabolic process; rna metabolic process; cellular macromolecule metabolic process; macromolecule metabolic process

References:
PMID 15489334, PMID 19413330, PMID 16625196, PMID 17081065, PMID 12643545, PMID 1385234, PMID 2835044, PMID 8392017, PMID 1360194, PMID 9268698, PMID 15713463